ALK
Organism: Homo sapiens
Modification: phosphorylation
Protein name: ALK tyrosine kinase receptor

Substrates and sites (the sources may list a subunit or partner of the modifying enzyme):
1. ALK: Tyr1059 [KEA; PMID 11110708, 9819383]; Tyr1092 [KEA; PMID 11110708, 15592455, 9819383]; Tyr1096 [KEA; PMID 11110708, 15592455, 9819383]; Tyr1131 [KEA; PMID 11110708, 15592455, 9819383]; Tyr1239 [KEA; PMID 11110708, 9819383]; Tyr1278 [BEL-Large-Corpus, HPRD, KEA, PhosphoSite, SIGNOR, phosphoELM; PMID 11110708, 15592455, 15938644, 9819383, 15212693]; Tyr1282 [BEL-Large-Corpus, HPRD, KEA, PhosphoSite, phosphoELM; PMID 9174053, 11110708, 15592455, 15938644, 9819383, 15212693]; Tyr1283 [BEL-Large-Corpus, HPRD, KEA, PhosphoSite, phosphoELM; PMID 9174053, 11110708, 9819383, 15212693]; Tyr1327 [KEA; PMID 11110708, 9819383]; Tyr1330 [KEA; PMID 11110708, 9819383]; Tyr1359 [KEA; PMID 11110708, 9819383]; Tyr1385 [KEA; PMID 11110708, 9819383]; Tyr1401 [KEA; PMID 11110708, 9819383]; Tyr1507 [KEA; PMID 11110708, 15592455, 9819383]; Tyr1586 [KEA; PMID 11110708, 9819383]; Tyr1604 [HPRD, KEA, PhosphoSite, REACH, RLIMS-P, phosphoELM; PMID 9819383, 15592455, 21625996, 28030793, 28432815]
2. ATIC: Tyr104 [HPRD, PhosphoSite, REACH, SIGNOR, Sparser, phosphoELM; PMID 33520699, 18845790]
3. CDK9: Tyr19 [SIGNOR; PMID 36253486]
4. ELP3: Tyr202 [PhosphoSite]
5. GRB2: Tyr160 [HPRD, PhosphoSite, SIGNOR; PMID 20554525]
6. NPM1: Tyr17 [KEA; PMID 11110708, 9819383]; Tyr29 [KEA; PMID 11110708, 9819383]; Tyr67 [KEA; PMID 11110708, 9819383]
7. PTPN11: Tyr584 [KEA; PMID 12522270]
8. SFPQ: Tyr293 [PhosphoSite, REACH, SIGNOR, phosphoELM; PMID 17537995, 28633417]
9. SRCIN1: Tyr396 [PhosphoSite]
10. STAT3: Tyr705 [BEL-Large-Corpus, HPRD, KEA, PhosphoSite, phosphoELM; PMID 10918587, 11294897, 11350938, 11429593, 11850821, 11940572, 12244095, 12576423, 12626508, 14551213, 15592455, 8272872, 8626374, 9083098, 9305919, 9566874, 9582023, 15212693]
11. VASP: Tyr39 [HPRD, PhosphoSite, phosphoELM]
12. ZC3HC1: Tyr105 [HPRD, KEA, phosphoELM; PMID 12748172]; Tyr137 [HPRD, KEA, phosphoELM; PMID 12748172]